Omg (MGI:MGI:106586)
GO-CAM causal activity model. Organism: Mus musculus.

Annotated activities:
- Omg has identical protein binding [PMID 1373175]
- Omg acts causally upstream of or within central nervous system myelination [PMID 2434274]
- Omg acts causally upstream of or within neuron projection regeneration [PMID 18692574]
- Omg acts causally upstream of or within regulation of collateral sprouting of intact axon in response to injury [PMID 18692574]
- Omg has protein homodimerization activity [PMID 2434274]
Other statements:
- Omg (located in myelin sheath) [PMID 2434274]
- Omg (located in plasma membrane) [PMID 2434274]